A compound

[Properties]
  Formula: C2H5NO2
  Exact mass: 75.0320
  Mol weight: 75.07

The compound described above: Acetohydroxamic acid
KEGG compound C06808

[Comment]
  Same as: D00220

[Cross-references]
  CAS: 546-88-3
  PubChem: 9027
  PDB-CCD: HAE[PDBj]
  NIKKAJI: J23.285H
